Compound: Sirenin
KEGG compound C09733

## Properties
Formula: C15H24O2
Exact mass: 236.1776
Mol weight: 236.35

## Cross-references
CAS: 19888-27-8
PubChem: 11921
KNApSAcK: C00003190
NIKKAJI: J15.532B
